EC 4.8.1.8: N-(sulfonatooxy)prop-2-enimidothioate sulfolyase

Other names: thiocyanate-forming protein
Class: Lyases (EC 4.-.-.-) > Nitrogen-oxygen lyases (EC 4.8.-.-) > Hydro-lyases (EC 4.8.1.-)
Reaction catalysed:
- (Z)-N-(sulfonatooxy)prop-2-enimidothioate = allyl thiocyanate + sulfate
- (Z)-N-(sulfonatooxy)prop-2-enimidothioate = 2-(thiiran-2-yl)acetonitrile + sulfate
Rhea reactions: (Z)-N-(sulfonatooxy)prop-2-enimidothioate = 2-(thiiran-2-yl)acetonitrile + sulfate (RHEA:69252); (Z)-N-(sulfonatooxy)prop-2-enimidothioate = allyl thiocyanate + sulfate (RHEA:69316)
Comments:
- The enzyme, characterized from the plant Thlaspi arvense, is involved in the breakdown of the glucosinolate sinigrin.
- Depending on the substrate, it can also form simple nitrile-containing products. cf. EC 4.8.1.5 and EC 4.8.1.6.
Cofactors recorded on its proteins: Fe(2+) (2)

Swiss-Prot proteins (2 in 2 organisms):
- Lepidium sativum (Garden cress): TFP (A1XLE2)
- Thlaspi arvense (Field penny-cress): TFP (G1FNI6)
